SBML model, repository wikipathways/SARS-CoV-2-WikiPathways: WP4912
Converted automatically from a diagram. The converter did not recognize some arrows, so a reaction below may stand for an inhibition or another kind of link.

Publication: PMID 17451827

SARS-CoV triggers the hosts innate immune system via the type I interferon system in dendritic cells and macrophages, which activate ISRE and IFN-b sentitive promoter elements.
[DataNode:-] Empty GraphId found. Replacing with: gen_dn_0 [DataNode:-] Empty GraphId found. Replacing with: gen_dn_1 [DataNode:-] Empty GraphId found. Replacing with: gen_dn_2 [DataNode:-] Empty GraphId found. Replacing with: gen_dn_3 [DataNode:-] Empty GraphId found. Replacing with: gen_dn_4 [DataNode:-] Empty GraphId found. Replacing with: gen_dn_5 [DataNode:-] Empty GraphId found. Replacing with: gen_dn_6 [DataNode:-] Empty GraphId found. Replacing with: gen_dn_7 [DataNode:-] Empty GraphId found. Replacing with: gen_dn_8 [DataNode:-] Empty GraphId found. Replacing with: gen_dn_9 [DataNode:-] Empty GraphId found. Replacing with: gen_dn_10 [DataNode:-] Empty GraphId found. Replacing with: gen_dn_11 [DataNode:-] Empty GraphId found. Replacing with: gen_dn_12 [DataNode:-] Empty GraphId found. Replacing with: gen_dn_13 [DataNode:-] Empty GraphId found. Replacing with: gen_dn_14 [DataNode:-] Empty GraphId found. Replacing with: gen_dn_15 [DataNode:-] Empty GraphId found. Replacing with: gen_dn_16 [DataNode:-] Empty GraphId found. Replacing with: gen_dn_17 [DataNode:-] Empty GraphId found. Replacing with: gen_dn_18 [DataNode:-] Empty GraphId found. Replacing with: gen_dn_19 [STIMULATION:id95166c5e] Invalid interaction type. [STIMULATION:id3573c07] Invalid interaction type. [STIMULATION:ided8e62a3] Invalid interaction type. [STIMULATION:idf68781f] Invalid interaction type. [STIMULATION:id27cf2cc3] Invalid interaction type. [STIMULATION:id3e37c065] Invalid interaction type. [STIMULATION:idf9e7dc0d] Invalid interaction type. [STIMULATION:ide4fe418d] Invalid interaction type. [STIMULATION:idf94c3c70] Invalid interaction type. [STIMULATION:id683cbfa3] Invalid interaction type. [:adee9] Rotation of objects is not supported. Rotation=6.0212543874319895 [:c463f] Rotation of objects is not supported. Rotation=6.0212543874319895 [:eca39] Rotation of objects is not supported. Rotation=3.033680940364276 [:aca0a] Rotation of objects is not supported. Rotation=6.0212543874319895 [:c5c37] Shape can not be part of reaction. Tranforming to Unknown [:ecbcf] Shape can not be part of reaction. Tranforming to Unknown [ReducedPhysicalStimulationReaction:id3573c07] Reaction should contain only one reactant and one product. [HeterodimerAssociationReaction:id134a11f0] Reaction should contain at least 2 reactants. GraphId: id134a11f0

Compartments: Mitochondria (size 1); SARS virus protein (Spike) (size 1); comp_2 (size 1); Nucleus (size 1); SARS virus (with RNA) (size 1); Cell (size 1); S (size 1); phosphorylized protein (size 1); Vesicle (size 1); DNA (size 1); default (size 1)

Species
- IKBKE: symbol species_0; in Nucleus; initial 0; Ensembl ENSG00000263528. IKK-e
- IFNA6: symbol species_1; in default; initial 0; Ensembl ENSG00000120235
- IRF3 [Nucleus]: symbol species_2; initial 0; Ensembl ENSG00000126456
- species_3 [Nucleus]: initial 0
- IFNA1: symbol species_4; in default; initial 0; Ensembl ENSG00000197919
- TYK2: symbol species_5; in Nucleus; initial 0; Ensembl ENSG00000105397
- IRF9 [Nucleus]: symbol species_6; initial 0; Ensembl ENSG00000213928
- ACE2 [Nucleus]: symbol species_7; initial 0; Ensembl ENSG00000130234
- STAT1 [Nucleus]: symbol species_8; initial 0; Ensembl ENSG00000115415
- IFNB1: symbol species_9; in default; initial 0; Ensembl ENSG00000171855
- IRF3 [Nucleus]: symbol species_10; initial 0; Ensembl ENSG00000126456
- STAT1 [Nucleus]: symbol species_11; initial 0; Ensembl ENSG00000115415
- IFNA4: symbol species_12; in default; initial 0; Ensembl ENSG00000236637
- ed2d7: symbol species_13; in Nucleus; initial 0
- IFNA7: symbol species_14; in default; initial 0; Ensembl ENSG00000214042
- IFN-beta: symbol species_15; in default; initial 0
- TLR3: symbol species_16; in Vesicle; initial 0; Ensembl ENSG00000164342
- STAT2 [Nucleus]: symbol species_17; initial 0; Ensembl ENSG00000170581
- DDX58: symbol species_18; in Nucleus; initial 0; Ensembl ENSG00000107201. RIG-I
- IFN-beta
Response element: symbol species_19; in DNA; initial 0
- IFNAR1: symbol species_20; in Nucleus; initial 0; GeneID 3454
- JAK1: symbol species_21; in Nucleus; initial 0; Ensembl ENSG00000162434
- b9f09: symbol species_22; in Nucleus; initial 0
- IFNA16: symbol species_23; in default; initial 0; Ensembl ENSG00000147885
- IFNA21: symbol species_24; in default; initial 0; Ensembl ENSG00000137080
- IFNA10: symbol species_25; in default; initial 0; Ensembl ENSG00000186803
- ea539: symbol species_26; in Nucleus; initial 0
- d1b60: symbol species_27; in Nucleus; initial 0
- IFNA17: symbol species_28; in default; initial 0; Ensembl ENSG00000234829
- IFNA8: symbol species_29; in default; initial 0; Ensembl ENSG00000120242
- TICAM1: symbol species_30; in Vesicle; initial 0; GeneID 148022. TRIF
- STAT2 [Nucleus]: symbol species_31; initial 0; Ensembl ENSG00000170581
- ACE2 [Vesicle]: symbol species_32; initial 0; Ensembl ENSG00000130234
- IFNA13: symbol species_33; in default; initial 0; Ensembl ENSG00000233816
- IFNA5: symbol species_34; in default; initial 0; Ensembl ENSG00000147873
- IFN-alpha group: symbol species_35; in default; initial 0
- f278d: symbol species_36; in Nucleus; initial 0
- IFNAR2: symbol species_37; in Nucleus; initial 0; GeneID 3455
- S [Vesicle]: symbol species_38; initial 0; UniProt 694009
- Endocytosis: symbol species_39; in Nucleus; initial 0
- IRF3 [default]: symbol species_40; initial 0; Ensembl ENSG00000126456
- IFNA2: symbol species_41; in default; initial 0; Ensembl ENSG00000188379
- cd056: symbol species_42; in Nucleus; initial 0
- IFIH1: symbol species_43; in Nucleus; initial 0; Ensembl ENSG00000115267. MDA5
- TRAF3: symbol species_44; in Nucleus; initial 0; Ensembl ENSG00000131323
- S [default]: symbol species_45; initial 0; UniProt 694009
- ISRE 
Response element: symbol species_46; in DNA; initial 0
- TBK1: symbol species_47; in Nucleus; initial 0; Ensembl ENSG00000183735
- MAVS: symbol species_48; in Mitochondria; initial 0; Ensembl ENSG00000088888
- species_49 [comp_2]: initial 0
- IRF9 [Nucleus]: symbol species_50; initial 0; Ensembl ENSG00000213928
- IFNA14: symbol species_51; in default; initial 0; Ensembl ENSG00000228083
- a5c10: symbol species_52; in Vesicle; initial 0

Reactions
1. ide4fe418d: IFN-alpha group => cd056
2. id3e37c065: IFN-beta => cd056
3. id134a11f0: S [default] => ACE2 [Nucleus]
4. id95166c5e: TICAM1 => IRF3 [Nucleus] (species_2)
5. ida37bfa65 (biochemical reaction): S [default] => Endocytosis
6. id683cbfa3: cd056 => f278d
7. id3573c07: b9f09 => MAVS
   stimulator: species_49 [comp_2]
8. ided8e62a3: ea539 => IFN-beta
Response element
   PMID 15681410
9. idf9e7dc0d: ed2d7 => ISRE 
Response element
10. idb755ca84 (biochemical reaction): ACE2 [Nucleus] => a5c10
11. idbcd773be (biochemical reaction): IRF3 [Nucleus] (species_2) => ea539
   catalyst: d1b60
12. id8d8be581 (biochemical reaction): S [Vesicle] => species_3 [Nucleus]
13. idf68781f: Endocytosis => DDX58
14. idf94c3c70: MAVS => d1b60
15. id27cf2cc3: Endocytosis => IFIH1
16. id2489aa99 (biochemical reaction): f278d => ed2d7
   modifier: IRF9 [Nucleus] (species_6)